Pathway figure: Hydrophobin CmHYD1 Is Involved in Conidiation, Infection and Primordium Formation, and Regulated by GATA Transcription Factor CmAreA in Edible Fungus, Cordyceps militaris
Paper: Hydrophobin CmHYD1 Is Involved in Conidiation, Infection and Primordium Formation, and Regulated by GATA Transcription Factor CmAreA in Edible Fungus, Cordyceps militaris. Xiao Li, et al. J Fungi (Basel). 2021 Aug;7(8):674. PMC8400498, F9
Possible Homo sapiens genes, matched automatically to the figure's text: CDC42

Caption: Putative model of Cmhyd1 regulating hypha growth, pigmentation, conidiation, hydrophobicity and infection as well as primordium differentiation in Cordyceps militaris. CmAreA directly activated the transcription of Cmhyd1, cooperating with CmOTam. Cmhyd1 was expressed and CmHYD1 was secreted. CmHYD1 formed a hydrophobic coating for hyphae and conidia to ensure their hydrophobicity. CmHYD1 was involved in conidiation and infection as well as primordium differentiation by regulating the transcription of Cmfrq, Cmvosa and genes of the MAPK signaling pathway. CmHYD1 also regulated the transcript level of Cmarea via a positive feedback mechanism. Dotted arrows indicate the relationship was only confirmed at transcript levels. The “?” indicates unknown protein.
